Pathway figure: Multi-Species Pathway Comparison View
Paper: NemaPath: online exploration of KEGG-based metabolic pathways for nematodes. Todd Wylie, et al. BMC Genomics. 2008;9:525-525. PMC2588608, F4

Caption: Multi-Species Pathway Comparison View. The NemaPath pathway viewer displaying the Cysteine metabolism pathway at a specified E-value of 1 × 10-5 or better for a two species comparison. EC id nodes whose left half are colored in gold indicate a mapping to the primary species selection, in this example Dirofilaria immitis. EC id nodes whose right half are colored in green indicate a mapping to the secondary species selection, the example here being Ascaris suum.
